lipopolysaccharide, Escherichia coli O111 B4 (part 5 of 5)
Homo sapiens, Comparative Toxicogenomics Database, MeSH C440499

- [lipopolysaccharide, Escherichia coli O111 B4 affects cellular calcium ion homeostasis] which results in increased abundance of glyceryl 2-arachidonate, in Lung, Macrophages, Cells, Cultured, Intracellular Space (PMID 26467187)
- alkannin inhibits the reaction [lipopolysaccharide, Escherichia coli O111 B4 results in decreased cellular metabolic process], in A549 Cells (PMID 30924981)
- Butyric Acid affects the reaction [[lipopolysaccharide, Escherichia coli O111 B4 co-treated with IFNG protein] results in increased cellular metabolic process], in THP-1 Cells (PMID 33130239)
- Gallic Acid promotes the reaction [[lipopolysaccharide, Escherichia coli O111 B4 co-treated with IFNG protein] results in increased cellular metabolic process], in THP-1 Cells (PMID 33130239)
- [lipopolysaccharide, Escherichia coli O111 B4 co-treated with IFNG protein] results in increased cellular metabolic process, in THP-1 Cells (PMID 33130239)
- lipopolysaccharide, Escherichia coli O111 B4 results in decreased cellular metabolic process, in A549 Cells (PMID 30924981)
- lipopolysaccharide, Escherichia coli O111 B4 results in decreased cellular metabolic process, in Lung, Endothelial Cells (PMID 33049095)
- lipopolysaccharide, Escherichia coli O111 B4 results in increased cellular metabolic process, in A549 Cells (PMID 32420661)
- lipopolysaccharide, Escherichia coli O111 B4 results in increased cellular metabolic process, in Lung, Cell Line, Tumor (PMID 32420661)
- mangiferin inhibits the reaction [lipopolysaccharide, Escherichia coli O111 B4 results in increased cellular metabolic process], in A549 Cells (PMID 32420661)
- mangiferin inhibits the reaction [lipopolysaccharide, Escherichia coli O111 B4 results in increased cellular metabolic process], in Lung, Cell Line, Tumor (PMID 32420661)
- MIR330 mRNA inhibits the reaction [lipopolysaccharide, Escherichia coli O111 B4 results in decreased cellular metabolic process], in Lung, Endothelial Cells (PMID 33049095)
- PRNCR1 mRNA promotes the reaction [lipopolysaccharide, Escherichia coli O111 B4 results in decreased cellular metabolic process], in Lung, Endothelial Cells (PMID 33049095)
- verbascose affects the reaction [[lipopolysaccharide, Escherichia coli O111 B4 co-treated with IFNG protein] results in increased cellular metabolic process], in THP-1 Cells (PMID 33130239)
- [CSF2 protein co-treated with lipopolysaccharide, Escherichia coli O111 B4] results in increased dendritic cell differentiation, in Monocytes (PMID 18466357)
- Egtazic Acid inhibits the reaction [[lipopolysaccharide, Escherichia coli O111 B4 affects endocannabinoid signaling pathway] which results in increased abundance of anandamide], in Lung, Macrophages, Cells, Cultured (PMID 26467187)
- lipopolysaccharide, Escherichia coli O111 B4 affects endocannabinoid signaling pathway, in Lung, Macrophages, Cells, Cultured (PMID 26467187)
- [lipopolysaccharide, Escherichia coli O111 B4 affects endocannabinoid signaling pathway] which results in increased abundance of anandamide, in Lung, Macrophages, Cells, Cultured (PMID 26467187)
- N-formyl-isoleucine-1-((3-hexyl-4-oxo-2-oxetanyl)methyl)dodecyl ester inhibits the reaction [[lipopolysaccharide, Escherichia coli O111 B4 affects endocannabinoid signaling pathway] which results in increased abundance of anandamide], in Lung, Macrophages, Cells, Cultured (PMID 26467187)
- OMDM 169 promotes the reaction [[lipopolysaccharide, Escherichia coli O111 B4 affects endocannabinoid signaling pathway] which results in increased abundance of anandamide], in Lung, Macrophages, Cells, Cultured (PMID 26467187)
- kaempferol inhibits the reaction [[lipopolysaccharide, Escherichia coli O111 B4 results in decreased endothelial cell-cell adhesion] which results in increased uptake of fluorescein isothiocyanate dextran], in Human Umbilical Vein Endothelial Cells (PMID 38823539)
- lipopolysaccharide, Escherichia coli O111 B4 results in decreased endothelial cell-cell adhesion, in Human Umbilical Vein Endothelial Cells (PMID 26298005, 38823539)
- [lipopolysaccharide, Escherichia coli O111 B4 results in decreased endothelial cell-cell adhesion] which results in increased uptake of fluorescein isothiocyanate dextran, in Human Umbilical Vein Endothelial Cells (PMID 38823539)
- Methylthiouracil inhibits the reaction [lipopolysaccharide, Escherichia coli O111 B4 results in decreased endothelial cell-cell adhesion], in Human Umbilical Vein Endothelial Cells (PMID 26298005)
- GSDMD protein affects the reaction [[[lipopolysaccharide, Escherichia coli O111 B4 co-treated with INS protein co-treated with sodium arsenite] affects glucose import] which results in decreased import of Glucose], in Liver, Cell Line (PMID 34920032)
- [lipopolysaccharide, Escherichia coli O111 B4 co-treated with INS protein co-treated with sodium arsenite] affects glucose import, in Liver, Cell Line (PMID 34920032)
- [[lipopolysaccharide, Escherichia coli O111 B4 co-treated with INS protein co-treated with sodium arsenite] affects glucose import] which results in decreased import of Glucose, in Liver, Cell Line (PMID 34920032)
- [Adenosine Triphosphate co-treated with lipopolysaccharide, Escherichia coli O111 B4] affects glucose metabolic process, in THP-1 Cells (PMID 37001609)
- [[Adenosine Triphosphate co-treated with lipopolysaccharide, Escherichia coli O111 B4] affects glucose metabolic process] which results in increased abundance of Glucose, in THP-1 Cells (PMID 37001609)
- [Adenosine Triphosphate co-treated with lipopolysaccharide, Escherichia coli O111 B4 co-treated with hydroxysafflor yellow A] affects glucose metabolic process, in THP-1 Cells (PMID 37001609)
- [[Adenosine Triphosphate co-treated with lipopolysaccharide, Escherichia coli O111 B4 co-treated with hydroxysafflor yellow A] affects glucose metabolic process] which results in increased abundance of Glucose, in THP-1 Cells (PMID 37001609)
- Butyric Acid promotes the reaction [[lipopolysaccharide, Escherichia coli O111 B4 co-treated with IFNG protein] results in increased lactate dehydrogenase activity], in THP-1 Cells (PMID 33130239)
- [Gallic Acid co-treated with Butyric Acid co-treated with verbascose] promotes the reaction [[lipopolysaccharide, Escherichia coli O111 B4 co-treated with IFNG protein] results in increased lactate dehydrogenase activity], in THP-1 Cells (PMID 33130239)
- Gallic Acid inhibits the reaction [[lipopolysaccharide, Escherichia coli O111 B4 co-treated with IFNG protein] results in increased lactate dehydrogenase activity], in THP-1 Cells (PMID 33130239)
- [lipopolysaccharide, Escherichia coli O111 B4 co-treated with IFNG protein] results in increased lactate dehydrogenase activity, in THP-1 Cells (PMID 33130239)
- [Adenosine Triphosphate co-treated with lipopolysaccharide, Escherichia coli O111 B4] affects lactate metabolic process, in THP-1 Cells (PMID 37001609)
- [[Adenosine Triphosphate co-treated with lipopolysaccharide, Escherichia coli O111 B4] affects lactate metabolic process] which results in increased abundance of Lactic Acid, in THP-1 Cells (PMID 37001609)
- [Adenosine Triphosphate co-treated with lipopolysaccharide, Escherichia coli O111 B4 co-treated with hydroxysafflor yellow A] affects lactate metabolic process, in THP-1 Cells (PMID 37001609)
- [[Adenosine Triphosphate co-treated with lipopolysaccharide, Escherichia coli O111 B4 co-treated with hydroxysafflor yellow A] affects lactate metabolic process] which results in increased abundance of Lactic Acid, in THP-1 Cells (PMID 37001609)
- [Arsenic Trioxide co-treated with lipopolysaccharide, Escherichia coli O111 B4] results in increased lipid droplet formation, in Hep G2 Cells (PMID 30237538)
- [lipopolysaccharide, Escherichia coli O111 B4 co-treated with IFNG protein] results in increased macrophage activation, in THP-1 Cells (PMID 33130239)
- lipopolysaccharide, Escherichia coli O111 B4 results in increased mitochondrial depolarization, in A549 Cells, Mitochondria (PMID 32420661)
- lipopolysaccharide, Escherichia coli O111 B4 results in increased mitochondrial depolarization, in Lung, Cell Line, Tumor (PMID 32420661)
- mangiferin inhibits the reaction [lipopolysaccharide, Escherichia coli O111 B4 results in increased mitochondrial depolarization], in A549 Cells, Mitochondria (PMID 32420661)
- mangiferin inhibits the reaction [lipopolysaccharide, Escherichia coli O111 B4 results in increased mitochondrial depolarization], in Lung, Cell Line, Tumor (PMID 32420661)
- [lipopolysaccharide, Escherichia coli O111 B4 co-treated with Rotenone] results in increased negative regulation of cell population proliferation, in Retinal Pigment Epithelium, Cell Line (PMID 30927257)
- lipopolysaccharide, Escherichia coli O111 B4 results in increased negative regulation of cell population proliferation, in Retinal Pigment Epithelium, Cell Line (PMID 30927257)
- aspalathin inhibits the reaction [lipopolysaccharide, Escherichia coli O111 B4 results in increased neutrophil migration], in Human Umbilical Vein Endothelial Cells (PMID 25655391)
- lipopolysaccharide, Escherichia coli O111 B4 results in increased neutrophil migration, in Human Umbilical Vein Endothelial Cells (PMID 25655391, 30753810)
- nothofagin inhibits the reaction [lipopolysaccharide, Escherichia coli O111 B4 results in increased neutrophil migration], in Human Umbilical Vein Endothelial Cells (PMID 25655391)
- pelargonidin inhibits the reaction [lipopolysaccharide, Escherichia coli O111 B4 results in increased neutrophil migration], in Human Umbilical Vein Endothelial Cells (PMID 30753810)
- Butyric Acid inhibits the reaction [[[lipopolysaccharide, Escherichia coli O111 B4 co-treated with IFNG protein] affects nitrogen compound metabolic process] which results in increased secretion of Nitrites], in THP-1 Cells (PMID 33130239)
- [Gallic Acid co-treated with Butyric Acid co-treated with verbascose] inhibits the reaction [[[lipopolysaccharide, Escherichia coli O111 B4 co-treated with IFNG protein] affects nitrogen compound metabolic process] which results in increased secretion of Nitrites], in THP-1 Cells (PMID 33130239)
- Gallic Acid inhibits the reaction [[[lipopolysaccharide, Escherichia coli O111 B4 co-treated with IFNG protein] affects nitrogen compound metabolic process] which results in increased secretion of Nitrites], in THP-1 Cells (PMID 33130239)
- [lipopolysaccharide, Escherichia coli O111 B4 co-treated with IFNG protein] affects nitrogen compound metabolic process, in THP-1 Cells (PMID 33130239)
- [[lipopolysaccharide, Escherichia coli O111 B4 co-treated with IFNG protein] affects nitrogen compound metabolic process] which results in increased secretion of Nitrites, in THP-1 Cells (PMID 33130239)
- tofacitinib inhibits the reaction [[[lipopolysaccharide, Escherichia coli O111 B4 co-treated with IFNG protein] affects nitrogen compound metabolic process] which results in increased secretion of Nitrites], in THP-1 Cells (PMID 33130239)
- verbascose inhibits the reaction [[[lipopolysaccharide, Escherichia coli O111 B4 co-treated with IFNG protein] affects nitrogen compound metabolic process] which results in increased secretion of Nitrites], in THP-1 Cells (PMID 33130239)
- [lipopolysaccharide, Escherichia coli O111 B4 co-treated with Adenosine Triphosphate] results in increased positive regulation of cytosolic calcium ion concentration, in Hepatic Stellate Cells, Cell Line (PMID 32721574)
- [[lipopolysaccharide, Escherichia coli O111 B4 co-treated with Adenosine Triphosphate] results in increased secretion of Biological Factors] which results in increased positive regulation of cytosolic calcium ion concentration, in Hepatic Stellate Cells, Cell Line (PMID 32721574)
- [[IFNG protein co-treated with lipopolysaccharide, Escherichia coli O111 B4] results in increased positive regulation of macrophage activation] which results in increased positive regulation of inflammatory response, in THP-1 Cells (PMID 35537566)
- 1-hydroxy-2-oxo-3,3-bis(2-aminoethyl)-1-triazene inhibits the reaction [[lipopolysaccharide, Escherichia coli O111 B4 co-treated with IL1B protein] results in increased positive regulation of leukocyte adhesion to vascular endothelial cell], in Neutrophils, Human Umbilical Vein Endothelial Cells, Cells, Cultured (PMID 14762100)
- Aspirin inhibits the reaction [[lipopolysaccharide, Escherichia coli O111 B4 co-treated with IL1B protein] results in increased positive regulation of leukocyte adhesion to vascular endothelial cell], in Neutrophils, Human Umbilical Vein Endothelial Cells, Cells, Cultured (PMID 14762100)
- Celecoxib inhibits the reaction [Aspirin inhibits the reaction [[lipopolysaccharide, Escherichia coli O111 B4 co-treated with IL1B protein] results in increased positive regulation of leukocyte adhesion to vascular endothelial cell]], in Neutrophils, Human Umbilical Vein Endothelial Cells, Cells, Cultured (PMID 14762100)
- Celecoxib inhibits the reaction [nitroaspirin inhibits the reaction [[lipopolysaccharide, Escherichia coli O111 B4 co-treated with IL1B protein] results in increased positive regulation of leukocyte adhesion to vascular endothelial cell]], in Neutrophils, Human Umbilical Vein Endothelial Cells, Cells, Cultured (PMID 14762100)
- [lipopolysaccharide, Escherichia coli O111 B4 co-treated with IL1B protein] results in increased positive regulation of leukocyte adhesion to vascular endothelial cell, in Neutrophils, Human Umbilical Vein Endothelial Cells, Cells, Cultured (PMID 14762100)
- Naproxen inhibits the reaction [Aspirin inhibits the reaction [[lipopolysaccharide, Escherichia coli O111 B4 co-treated with IL1B protein] results in increased positive regulation of leukocyte adhesion to vascular endothelial cell]], in Neutrophils, Human Umbilical Vein Endothelial Cells, Cells, Cultured (PMID 14762100)
- Naproxen inhibits the reaction [nitroaspirin inhibits the reaction [[lipopolysaccharide, Escherichia coli O111 B4 co-treated with IL1B protein] results in increased positive regulation of leukocyte adhesion to vascular endothelial cell]], in Neutrophils, Human Umbilical Vein Endothelial Cells, Cells, Cultured (PMID 14762100)
- Nitric Oxide deficiency inhibits the reaction [1-hydroxy-2-oxo-3,3-bis(2-aminoethyl)-1-triazene inhibits the reaction [[lipopolysaccharide, Escherichia coli O111 B4 co-treated with IL1B protein] results in increased positive regulation of leukocyte adhesion to vascular endothelial cell]], in Neutrophils, Human Umbilical Vein Endothelial Cells, Cells, Cultured (PMID 14762100)
- Nitric Oxide deficiency inhibits the reaction [nitroaspirin inhibits the reaction [[lipopolysaccharide, Escherichia coli O111 B4 co-treated with IL1B protein] results in increased positive regulation of leukocyte adhesion to vascular endothelial cell]], in Neutrophils, Human Umbilical Vein Endothelial Cells, Cells, Cultured (PMID 14762100)
- Nitric Oxide deficiency promotes the reaction [Celecoxib inhibits the reaction [nitroaspirin inhibits the reaction [[lipopolysaccharide, Escherichia coli O111 B4 co-treated with IL1B protein] results in increased positive regulation of leukocyte adhesion to vascular endothelial cell]]], in Neutrophils, Human Umbilical Vein Endothelial Cells, Cells, Cultured (PMID 14762100)
- Nitric Oxide deficiency promotes the reaction [[lipopolysaccharide, Escherichia coli O111 B4 co-treated with IL1B protein] results in increased positive regulation of leukocyte adhesion to vascular endothelial cell], in Neutrophils, Human Umbilical Vein Endothelial Cells, Cells, Cultured (PMID 14762100)
- Nitric Oxide deficiency promotes the reaction [t-butyloxycarbonyl-methionyl-leucyl-phenylalanine inhibits the reaction [nitroaspirin inhibits the reaction [[lipopolysaccharide, Escherichia coli O111 B4 co-treated with IL1B protein] results in increased positive regulation of leukocyte adhesion to vascular endothelial cell]]], in Neutrophils, Human Umbilical Vein Endothelial Cells, Cells, Cultured (PMID 14762100)
- nitroaspirin inhibits the reaction [[lipopolysaccharide, Escherichia coli O111 B4 co-treated with IL1B protein] results in increased positive regulation of leukocyte adhesion to vascular endothelial cell], in Neutrophils, Human Umbilical Vein Endothelial Cells, Cells, Cultured (PMID 14762100)
- rofecoxib inhibits the reaction [Aspirin inhibits the reaction [[lipopolysaccharide, Escherichia coli O111 B4 co-treated with IL1B protein] results in increased positive regulation of leukocyte adhesion to vascular endothelial cell]], in Neutrophils, Human Umbilical Vein Endothelial Cells, Cells, Cultured (PMID 14762100)
- rofecoxib inhibits the reaction [nitroaspirin inhibits the reaction [[lipopolysaccharide, Escherichia coli O111 B4 co-treated with IL1B protein] results in increased positive regulation of leukocyte adhesion to vascular endothelial cell]], in Neutrophils, Human Umbilical Vein Endothelial Cells, Cells, Cultured (PMID 14762100)
- t-butyloxycarbonyl-methionyl-leucyl-phenylalanine inhibits the reaction [Aspirin inhibits the reaction [[lipopolysaccharide, Escherichia coli O111 B4 co-treated with IL1B protein] results in increased positive regulation of leukocyte adhesion to vascular endothelial cell]], in Neutrophils, Human Umbilical Vein Endothelial Cells, Cells, Cultured (PMID 14762100)
- t-butyloxycarbonyl-methionyl-leucyl-phenylalanine inhibits the reaction [nitroaspirin inhibits the reaction [[lipopolysaccharide, Escherichia coli O111 B4 co-treated with IL1B protein] results in increased positive regulation of leukocyte adhesion to vascular endothelial cell]], in Neutrophils, Human Umbilical Vein Endothelial Cells, Cells, Cultured (PMID 14762100)
- [IFNG protein co-treated with lipopolysaccharide, Escherichia coli O111 B4] results in increased positive regulation of macrophage activation, in THP-1 Cells (PMID 35537566)
- [[IFNG protein co-treated with lipopolysaccharide, Escherichia coli O111 B4] results in increased positive regulation of macrophage activation] which results in increased expression of CXCL10 mRNA, in THP-1 Cells (PMID 35537566)
- [[IFNG protein co-treated with lipopolysaccharide, Escherichia coli O111 B4] results in increased positive regulation of macrophage activation] which results in increased expression of IL1B mRNA, in THP-1 Cells (PMID 35537566)
- [lipopolysaccharide, Escherichia coli O111 B4 co-treated with Adenosine Triphosphate] results in increased positive regulation of macrophage activation, in THP-1 Cells (PMID 32721574)
- [[lipopolysaccharide, Escherichia coli O111 B4 co-treated with Adenosine Triphosphate] results in increased positive regulation of macrophage activation] which results in increased secretion of Biological Factors, in THP-1 Cells (PMID 32721574)
- lipopolysaccharide, Escherichia coli O111 B4 results in increased positive regulation of macrophage activation, in THP-1 Cells (PMID 32721574)
- [lipopolysaccharide, Escherichia coli O111 B4 results in increased positive regulation of macrophage activation] which results in increased secretion of Biological Factors, in THP-1 Cells (PMID 32721574)
- lipopolysaccharide, Escherichia coli O111 B4 results in increased positive regulation of membrane permeability, in Human Umbilical Vein Endothelial Cells (PMID 30753810)
- pelargonidin inhibits the reaction [lipopolysaccharide, Escherichia coli O111 B4 results in increased positive regulation of membrane permeability], in Human Umbilical Vein Endothelial Cells (PMID 30753810)
- lipopolysaccharide, Escherichia coli O111 B4 results in increased positive regulation of neutrophil extravasation, in Human Umbilical Vein Endothelial Cells, Neutrophils, Cells, Cultured (PMID 26298005)
- Methylthiouracil inhibits the reaction [lipopolysaccharide, Escherichia coli O111 B4 results in increased positive regulation of neutrophil extravasation], in Human Umbilical Vein Endothelial Cells, Neutrophils, Cells, Cultured (PMID 26298005)
- lipopolysaccharide, Escherichia coli O111 B4 results in increased positive regulation of p38MAPK cascade, in Human Umbilical Vein Endothelial Cells (PMID 26298005)
- Methylthiouracil inhibits the reaction [lipopolysaccharide, Escherichia coli O111 B4 results in increased positive regulation of p38MAPK cascade], in Human Umbilical Vein Endothelial Cells (PMID 26298005)
- [lipopolysaccharide, Escherichia coli O111 B4 co-treated with Rotenone] results in increased positive regulation of reactive oxygen species biosynthetic process, in Retinal Pigment Epithelium, Cell Line (PMID 30927257)
- catechol inhibits the reaction [[lipopolysaccharide, Escherichia coli O111 B4 results in increased prostaglandin transport] which results in increased export of Dinoprostone], in Leukocytes, Mononuclear (PMID 34681798)
- lipopolysaccharide, Escherichia coli O111 B4 results in increased prostaglandin transport, in Leukocytes, Mononuclear (PMID 34681798)
- [lipopolysaccharide, Escherichia coli O111 B4 results in increased prostaglandin transport] which results in increased export of Dinoprostone, in Leukocytes, Mononuclear (PMID 34681798)
- salicortin inhibits the reaction [[lipopolysaccharide, Escherichia coli O111 B4 results in increased prostaglandin transport] which results in increased export of Dinoprostone], in Leukocytes, Mononuclear (PMID 34681798)
- tremulacin inhibits the reaction [[lipopolysaccharide, Escherichia coli O111 B4 results in increased prostaglandin transport] which results in increased export of Dinoprostone], in Leukocytes, Mononuclear (PMID 34681798)
- [[Air Pollutants results in increased abundance of Particulate Matter] which co-treated with lipopolysaccharide, Escherichia coli O111 B4] results in increased protein-containing complex assembly, in THP-1 Cells (PMID 38698414)
- 3-methyladenine inhibits the reaction [[Arsenic Trioxide co-treated with lipopolysaccharide, Escherichia coli O111 B4] results in increased pyroptosis], in Hep G2 Cells (PMID 30237538)
- [Arsenic Trioxide co-treated with lipopolysaccharide, Escherichia coli O111 B4] results in increased pyroptosis, in Hep G2 Cells (PMID 30237538)
- CA 074 methyl ester inhibits the reaction [[Arsenic Trioxide co-treated with lipopolysaccharide, Escherichia coli O111 B4] results in increased pyroptosis], in Hep G2 Cells (PMID 30237538)
- N-(1,2,3,5,6,7-hexahydro-S-indacen-4-ylcarbamoyl)-4-(2-hydroxy-2-propanyl)-2-furansulfonamide inhibits the reaction [[Arsenic Trioxide co-treated with lipopolysaccharide, Escherichia coli O111 B4] results in increased pyroptosis], in Hep G2 Cells (PMID 30237538)
- Taurine inhibits the reaction [[Arsenic Trioxide co-treated with lipopolysaccharide, Escherichia coli O111 B4] results in increased pyroptosis], in Hep G2 Cells (PMID 30237538)
- [Gallic Acid co-treated with IFNG protein co-treated with lipopolysaccharide, Escherichia coli O111 B4] affects reactive oxygen species metabolic process, in THP-1 Cells (PMID 33130239)
- [[Gallic Acid co-treated with IFNG protein co-treated with lipopolysaccharide, Escherichia coli O111 B4] affects reactive oxygen species metabolic process] which results in increased abundance of Reactive Oxygen Species, in THP-1 Cells (PMID 33130239)
- [tofacitinib co-treated with IFNG protein co-treated with lipopolysaccharide, Escherichia coli O111 B4] affects reactive oxygen species metabolic process, in THP-1 Cells (PMID 33130239)
- [[tofacitinib co-treated with IFNG protein co-treated with lipopolysaccharide, Escherichia coli O111 B4] affects reactive oxygen species metabolic process] which results in increased abundance of Reactive Oxygen Species, in THP-1 Cells (PMID 33130239)
- [verbascose co-treated with IFNG protein co-treated with lipopolysaccharide, Escherichia coli O111 B4] affects reactive oxygen species metabolic process, in THP-1 Cells (PMID 33130239)
- [[verbascose co-treated with IFNG protein co-treated with lipopolysaccharide, Escherichia coli O111 B4] affects reactive oxygen species metabolic process] which results in decreased abundance of Reactive Oxygen Species, in THP-1 Cells (PMID 33130239)
- aspalathin inhibits the reaction [lipopolysaccharide, Escherichia coli O111 B4 affects regulation of membrane permeability], in Human Umbilical Vein Endothelial Cells (PMID 25655391)
- lipopolysaccharide, Escherichia coli O111 B4 affects regulation of membrane permeability, in Human Umbilical Vein Endothelial Cells (PMID 25655391)
- nothofagin inhibits the reaction [lipopolysaccharide, Escherichia coli O111 B4 affects regulation of membrane permeability], in Human Umbilical Vein Endothelial Cells (PMID 25655391)
- lipopolysaccharide, Escherichia coli O111 B4 results in increased wound healing, spreading of cells, in A549 Cells (PMID 32420661)
- lipopolysaccharide, Escherichia coli O111 B4 results in increased wound healing, spreading of cells, in Lung, Cell Line, Tumor (PMID 32420661)
- mangiferin inhibits the reaction [lipopolysaccharide, Escherichia coli O111 B4 results in increased wound healing, spreading of cells], in A549 Cells (PMID 32420661)
